Category: Rough endoplasmic reticulum
Organism: Homo sapiens
Source: UniProt location, location

Members (17):
FKRP, HCRT, LIN28A, LRAT, MYOC, PLOD3, PTGDS, RPL18, RPL27, RPL6, RPS21, RPS23, RPS26, RPS28, RPS29, STAU1, SYNE3